MNXR204240: reaction in the MetaNetX namespace

Reaction: L-rhamnopyranose + alpha-D-galactose + 97 L-arabinose + 2 aldehydo-D-galacturonate = Arabinan + 100 H2O
Not balanced or not checked.
Compounds:
- L-rhamnopyranose (MNXM1364300; chebi:62346), C6H12O5, charge 0, SMILES C[C@@H]1OC(O)[C@H](O)[C@H](O)[C@H]1O
- alpha-D-galactose (MNXM1364486; chebi:28061), C6H12O6, charge 0, SMILES OC[C@H]1O[C@H](O)[C@H](O)[C@@H](O)[C@H]1O
- L-arabinose (MNXM1369602; chebi:17535), C5H10O5, charge 0, SMILES OC1OC[C@H](O)[C@H](O)[C@H]1O
- aldehydo-D-galacturonate (MNXM736226; chebi:12952), C6H9O7, charge -1, SMILES O=C[C@H](O)[C@@H](O)[C@@H](O)[C@H](O)C(=O)[O-]
- Arabinan (MNXM1563915; vmhM:arabinan101), C15H24O12*2, charge 0, SMILES [*]C[C@@H]1O[C@@H](OC[C@@H]2O[C@@H](O[*])[C@H](O)[C@H]2O[C@@H]2O[C@@H](CO)[C@H](O)[C@H]2O)[C@H](O)[C@H]1O
- H2O (WATER; mnx:WATER), H2O, charge 0, SMILES [H]O[H]

The same reaction in each source database:
- VMH ARABINANASEe: 100 Water + Arabinan => 97 L-arabinose + D-Galactose + L-Rhamnose + 2 D-Galacturonate
- VMH ARABINANASEepp: 100 Water + Arabinan => 97 L-arabinose + D-Galactose + 2 D-Galacturonate + L-Rhamnose
